Protein: RRN3 (RNA polymerase I transcription factor RRN3)
Species: Homo sapiens
Database: PhosphoSitePlus regulatory sites
Protein type: Nucleolus; Transcription initiation complex
UniProt: Q9NYV6

Modified sites with a known effect (9):
- S44 phosphorylation: LENDFFNsPPRKTVR | function: activity, induced | process: transcription, altered | PMID 15004009
- S170 phosphorylation: KEGDVDVsDSDDEDD | domain RRN3 | function: activity, induced; protein stabilization; molecular association, regulation; intracellular localization | process: cell cycle regulation; chromatin organization, altered; transcription, induced | protein binding: POLM (disrupted); POLR1F (disrupted) | other binding: DNA (induced) | note: rDNA transcription; rRNA synthesis induced | PMID 18559419; 24297901; 27257073
- S172 phosphorylation: GDVDVSDsDDEDDNL | domain RRN3 | function: activity, induced; protein stabilization; molecular association, regulation; intracellular localization | process: cell cycle regulation; chromatin organization, altered; transcription, induced | protein binding: POLM (disrupted); POLR1F (disrupted) | other binding: DNA (induced) | note: rDNA transcription; rRNA synthesis induced | PMID 18559419; 24297901; 27257073
- S199 phosphorylation: IIARYVPsTPWFLMP | domain RRN3 | function: molecular association, regulation; activity, inhibited | process: transcription, altered | protein binding: eIF3S6IP (disrupted); TAF4 (disrupted) | PMID 15004009
- T200 phosphorylation: IARYVPStPWFLMPI | domain RRN3 | function: molecular association, regulation; intracellular localization; activity, inhibited | process: transcription, inhibited | protein binding: TAF1B (disrupted); POLR1B (disrupted) | PMID 15805466
- S633 phosphorylation: SFDTHFRsPSSSVGS | process: cell growth, induced; transcription, induced | PMID 21098478
- S635 phosphorylation: DTHFRSPsSSVGSPP | function: activity, inhibited | process: transcription, inhibited; transcription, altered | protein binding: TAF1C (disrupted) | note: inhibits transcription complex formation; suppresses pre-rRNA synthesis, protects against ER stress and cell death | PMID 19815529; 28835357
- S636 phosphorylation: THFRSPSsSVGSPPV | function: intracellular localization | note: nuclear localization | PMID 26506235
- S649 phosphorylation: PVLYMQPsPL_____ | function: activity, induced; molecular association, regulation | process: cell cycle regulation; cell growth, induced; transcription, induced | protein binding: POLR2F (induced); POLR1B (induced) | PMID 12620228; 15558034; 18498750; 21098478
